Aniline Compounds
Mus musculus, Comparative Toxicogenomics Database, MeSH D000814

Interactions in context:
- Aniline Compounds binds to and results in increased activity of AHR protein (PMID 11790108)
